# Module M59: response to copper ion

Organism: Escherichia coli str. K-12 substr. MG1655
Source: Abasy Atlas
Method: natural decomposition of the regulatory network into locally independent modules

Genes:
- bhsA: outer membrane protein involved in copper permeability, stress resistance and biofilm formation
- comR: ComR DNA-binding transcriptional repressor

Enriched processes: response to copper ion (GO:0046688, q = 3.0e-04)
